Reaction: adenosine 3',5'-bisphosphate + an alkyl sulfate = 3'-phosphoadenylyl sulfate + an alcohol
Not balanced or not checked.
Compounds:
- adenosine 3',5'-bisphosphate (MNXM1103458; chebi:58343), C10H11N5O10P2, charge -4, SMILES NC1=NC=NC2=C1N=CN2[C@@H]1O[C@H](COP(=O)([O-])[O-])[C@@H](OP(=O)([O-])[O-])[C@H]1O
- an alkyl sulfate (MNXM730095; chebi:83414), H3O4S*, charge -1, SMILES [H][*]([H])([H])OS(=O)(=O)[O-]
- 3'-phosphoadenylyl sulfate (MNXM1104555; chebi:58339), C10H11N5O13P2S, charge -4, SMILES NC1=NC=NC2=C1N=CN2[C@@H]1O[C@H](COP(=O)([O-])OS(=O)(=O)[O-])[C@@H](OP(=O)([O-])[O-])[C@H]1O
- an alcohol (MNXM730846; metacycM:Alcohols), H4O*, charge 0, SMILES [H]O[*]([H])([H])[H]

The same reaction in each source database:
- MetaCyc: 3'-phosphoadenylyl-sulfate + an alcohol => adenosine 3',5'-bisphosphate + an organosulfate + H+

Names: alcohol sulfotransferase
EC numbers: 2.8.2.2 (alcohol sulfotransferase)
Source identifiers: MetaCyc ALCOHOL-SULFOTRANSFERASE-RXN
MetaNetX MNXR147009
